A KEGG ortholog group

[Pathways]
- Flagellar assembly (map02040)

[Functional classification]
- KEGG Orthology (KO) > Brite Hierarchies > Protein families: signaling and cellular processes > Bacterial motility proteins
- Bacterial motility proteins > Flagellar system > Flagellar assembly proteins > Rod and hook

The ortholog described above: flagellar hook protein FlgE
KEGG ortholog K02390
Symbol: flgE

[Genes in model organisms]
- Escherichia coli K-12 MG1655: flgE
- Bacillus subtilis subsp. subtilis 168: flgG
- Pseudomonas aeruginosa PAO1: flgE

[Cross-references]
- COG: COG1749

[References]
- Homma M et al. Flagellar hook and hook-associated proteins of Salmonella typhimurium and their relationship to other axial components of the flagellum. J Mol Biol 213:819-32 (1990) PMID:2193164
